Organism: Homo sapiens

Regulation collected from pathway and interaction resources:
AR (Androgen receptor) regulates transcription of [this gene product] [HTRIdb; PMID 20610535]
TP73 (Tumor protein p73) regulates transcription of [this gene product] [HTRIdb; PMID 21245298]

Intercellular roles and location: intracellular

Target: GARNL3
Identifier: Q5VVW2
Protein name: GTPase-activating Rap/Ran-GAP domain-like protein 3